Caption: Indatraline induces AMPK activation, followed by the inhibition of mTOR/S6K signaling. This leads to robust autophagy induction. Indatraline effect on autophagy (red arrows). Indatraline-induced autophagy resulted in cell growth inhibition of smooth muscle cells and restenosis in a rat restenosis model. This highlights that indatraline may be a potential restenosis inhibitor through its mechanism of autophagy induction.
Paper: Antidepressant indatraline induces autophagy and inhibits restenosis via suppression of mTOR/S6 kinase signaling pathway. Yoon Sun Cho, et al. Sci Rep. 2016;6:34655. PMC5046148, F5
Pathway figure: Antidepressant indatraline induces autophagy and inhibits restenosis via suppression of mTOR/S6 kinase signaling pathway
